NBPF5P (Homo sapiens): relations recorded in Comparative Toxicogenomics Database
Pathway Commons computed the links between genes from records about chemicals. Many just mean that two genes share a chemical or a treatment in the cited papers.

NBPF5P is affected by CGP 52608 [PMID 28238834].
NBPF5P is in a complex with RORA.